Microcephalic osteodysplastic primordial dwarfism, type II (MOPD II)
KEGG disease H00991
Category: Congenital malformation

Microcephalic osteodysplastic primordial dwarfism, type II (MOPD II) is an autosomal recessive condition characterized by severe intrauterine and postnatal growth failure, microcephaly, and disproportionate short stature due to short limbs. Characteristic skeletal abnormalities are seen.

## Genes
- PCNT (pericentrin)

## Classification
- Human diseases in ICD-11 classification > 20 Developmental anomalies > Multiple developmental anomalies or syndromes > LD20  Syndromes with central nervous system anomalies as a major feature

## Comment
- MOPD II is distinct from Seckel syndrome (H00992) by more severe growth retardation, radiological abnormalities, and absent or mild mental retardation.
- See also H00993 Microcephalic osteodysplastic primordial dwarfism, type I (MOPD I).

## Cross-references
- ICD-11: LD20.2
- MeSH: C565898
- OMIM: 210720

## References
- Hall JG et al. Majewski osteodysplastic primordial dwarfism type II (MOPD II): natural history and clinical findings. Am J Med Genet A 130A:55-72 (2004) doi:10.1002/ajmg.a.30203
- Majewski F and Goecke TO. Microcephalic osteodysplastic primordial dwarfism type II: report of three cases and review. PMID:9800908
- Willems M et al. Molecular analysis of pericentrin gene (PCNT) in a series of 24 Seckel/microcephalic osteodysplastic primordial dwarfism type II (MOPD II) families. J Med Genet 47:797-802 (2010) doi:10.1136/jmg.2009.067298
- Piane M et al. Majewski osteodysplastic primordial dwarfism type II (MOPD II) syndrome previously diagnosed as Seckel syndrome: report of a novel mutation of the PCNT gene. Am J Med Genet A 149A:2452-6 (2009) doi:10.1002/ajmg.a.33035
